Organism: Escherichia coli K-12 MG1655
Source: EcoCyc 27.1

Reactions in order:
1. chorismate => prephenate (EC 5.4.99.5)
   enzyme: chorismate mutase, encoded by pheA (b2599); inhibited by (S)-2-hydroxyglutarate, 2,4,6-trinitrobenzene sulfonate, L-phenylalanine (allosteric), citrate (competitive), prephenate (competitive); Km chorismate 24 µM; evidence: experimental, PMID 7030214. Note: In this enzyme reaction, chorismate undergoes a Claisen rearrangement to form prephenate (in [PMID 15820980]).
   enzyme: chorismate mutase, encoded by tyrA (b2600); inhibited by prephenate, L-tyrosine; Km chorismate 92 µM; evidence: experimental, PMID 7044424. Note: An alternate Km value of 140 µM has been reported for chorismate [PMID 6809460].  The Km for chorismate has been reported to shift to 40 µM in the presence of NAD+ [PMID 6338013].  Tyrosine cooperatively inhibits chorismate mutase activity in the presence of NAD+, although it never surpasses 50% inhibition of the reaction. NAD+ and tyrosine both dramatically increase the affinity of the enzyme for each other [PMID 6338013]. Contrasting research has shown that tyrosine is only a marginal inhibitor of chorismate mutase activity [PMID 16269762].
2. H+ + prephenate => 2-oxo-3-phenylpropanoate + H2O + CO2 (EC 4.2.1.51)
   enzyme: prephenate dehydratase, encoded by pheA (b2599); inhibited by α-oxo-1-carboxy-4-tetrahydrothiopyranpropanoate S-oxide (competitive), chorismate, 5,5'-dithio-bis-2-nitrobenzoate, L-phenylalanine (allosteric), trans-aconitate (competitive), α-oxo-1-carboxy-5,6-dihydrothiopyranpropanoate S-oxide (competitive), N-ethylmaleimide, tetranitromethane, cis-aconitate (competitive); Km prephenate 470 µM; evidence: experimental, PMID 7030214
3. 2-oxo-3-phenylpropanoate + L-glutamate <=> L-phenylalanine + 2-oxoglutarate (EC 2.6.1.1, 2.6.1.57, 2.6.1.27)
   enzyme: phenylalanine aminotransferase, encoded by tyrB (b4054); cofactors: pyridoxal 5'-phosphate; inhibited by L-tyrosine, 3-methyl-2-oxobutanoate, L-leucine; Km L-phenylalanine 333 µM, 2-oxo-3-phenylpropanoate 3900 µM; evidence: experimental, PMID 236311. Note: Additional kinetic data pertaining to phenylalanine, phenylpyruvate, and oxaloacetate have been determined [PMID 236311, 15983].
   enzyme: phenylalanine transaminase, encoded by ilvE (b3770); evidence: experimental, PMID 378964
   enzyme: phenylalanine transaminase, encoded by aspC (b0928); cofactors: pyridoxal 5'-phosphate; inhibited by 2-methylaspartate (allosteric), maleate (competitive); Km L-phenylalanine 8000 µM; kcat L-phenylalanine 4.73 /s; evidence: experimental, PMID 11736651, 352693

Genes (5): pheA, tyrA, tyrB, ilvE, aspC

Pathway name: L-phenylalanine biosynthesis I

Identifier: PHESYN
Pathway class: Phenylalanine Biosynthesis
Part of: superpathway of L-phenylalanine biosynthesis; superpathway of aromatic amino acid biosynthesis
Linked pathways: prephenate -> 5-(methoxycarbonylmethoxy)uridine biosynthesis -> L-tyrosine biosynthesis I; chorismate -> chorismate biosynthesis I
Evidence: experimental

Summary:
The pathways of biosynthesis of phenylalanine and tyrosine are intimately connected. The first step of both pathways is the conversion of chorismate to prephenate; the third step of both is the conversion of a ketoacid to an aminoacid through transamination. The two pathways differ only in the second step of their three-step reaction sequences: In the case of phenylalanine biosynthesis a dehydratase converts prephenate to phenylpyruvate (a reaction that occurs slowly in the absence of enzymic acitivity); in the case of tyrosine biosynthesis, a dehydrogenase converts prephenate to p-hydroxyphenylpyruvate. Also in both pathways the first two steps are catalyzed by two distinct active sites on a single protein. Thus the first step of each pathway can be catalyzed by two enzymes: those associated with both the phenylalanine-specific dehydratase and the tyrosine-specific dehydrogenase. Three enzymes, those encoded by tyrB, aspC, and ilvE, are involved in catalyzing the third step of these pathways: all three can contribute to the synthesis of phenylalanine; only TyrB and AspC contribute to the biosynthesis of tyrosine.

Under normal physiological conditions, TyrB is the primary enzyme contributing to the synthesis of tyrosine and phenylalanine. AspC contributes to their synthesis when substrate pools are large. The contribution of the ilvE-encoded enzyme to phenylalanine biosynthesis was demonstrated in triple mutants of Escherichia coli K-12 that lacked all three aminotransferases and required both phenylalanine and tyrosine for growth. However, tyrB and aspC double mutants required only tyrosine for growth [PMID 15983]. This suggested a role for IlvE in phenylalanine biosynthesis in the tyrB, aspC double mutants, although its role in strains with functional TyrB and AspC is unknown.

Review: Pittard, J and J. Yang (2008) "Biosynthesis of the Aromatic Amino Acids." EcoSal 3.6.1.8
